VPS11: pathway-derived functional interactions
Reactome functional interaction network. Organism: Homo sapiens.

- VPS11 is functionally linked, without direction, to [same complex] VPS16, VPS18, VPS33A, VPS33B, VPS39, VPS41, VPS45.